MNXR206692: reaction in the MetaNetX namespace

Reaction: 3(S),8(S)-dihydroxy-6E,10Z-hexadecadienoate (MNXM1560380) = 8(S)-hydroxy-hexadeca-2E,6E,10Z-trienoate (MNXM1560387) + H2O (WATER)
Mass and charge balanced.
Compounds:
- 3(S),8(S)-dihydroxy-6E,10Z-hexadecadienoate (MNXM1560380; vmhM:CE5318), C16H27O4, charge -1, SMILES CCCCC/C=C\C[C@H](O)/C=C/CCC(O)CC(=O)[O-]
- 8(S)-hydroxy-hexadeca-2E,6E,10Z-trienoate (MNXM1560387; vmhM:CE5327), C16H25O3, charge -1, SMILES CCCCC/C=C\C[C@H](O)/C=C/CC/C=C/C(=O)[O-]
- H2O (WATER; mnx:WATER), H2O, charge 0, SMILES [H]O[H]

The same reaction in each source database:
- VMH RE3386M: Water + 8(R)-hydroxy-hexadeca-2E,6E,10Z-trienoate => 3(S),8(R)-dihydroxy-6E,10Z-hexadecadienoate
- VMH RE3398M: Water + 8(S)-hydroxy-hexadeca-2E,6E,10Z-trienoate => 3(S),8(S)-dihydroxy-6E,10Z-hexadecadienoate
